Pathway figure: Complement during infection with a pathogen
Paper: Complement System Part I – Molecular Mechanisms of Activation and Regulation. Nicolas S. Merle, et al. Front Immunol. 2015;6:262. PMC4451739, F2
Automatic matches of the figure's words to Homo sapiens gene names (unchecked): C3, C4B, C7, C5, C6, C9

Caption: Complement during infection with a pathogen. The permanent activity of the alternative pathway allows it to immediately identify pathogens that are not specifically protected against complement. Danger-associated molecular patterns on its surface of pathogens are recognized by C1q, MBL, and ficolins allowing classical and lectin pathway activation, C3 convertase, C4b2a generation, and C3 cleavage. Opsonization due to covalent binding of C3b to the target is accelerated by the amplification loop of the complement pathways. The effector functions resulting from this complement activation are: pathogen lysis by C5b-9 membrane attack complex, opsonization and phagocytosis of the pathogen, activation of host immune and non-immune cells by complement anaphylatoxins, inflammation, stimulation of an adaptive immune response, and antibody generation. Secreted antibodies will bind to the pathogen and create immune complexes that will be recognized by C1q and will activate the classical pathway. Altogether these mechanisms contribute to pathogen elimination.
